# References for The Putative Spirochaete Outer Membrane Omp-like Porin (Sp-Omp) Family (TC 9.B.184)

Giacani L., Brandt SL., Ke W., Reid TB., Molini BJ., Iverson-Cabral S., Ciccarese G., Drago F., Lukehart SA. and Centurion-Lara A. (2015). Transcription of TP0126, Treponema pallidum putative OmpW homolog, is regulated by the length of a homopolymeric guanosine repeat. Infect Immun. 83(6):2275-89. 25802057